MNXR199952: reaction in the MetaNetX namespace

Reaction: 2-amino-6-hydroxy-[1,4]-benzoquinone (MNXM1394485) + 3-hydroxyanthranilate adenylate (MNXM1559846) + a reduced two electron carrier (MNXM36) = 4,6,8-trihydroxydibenzodiazepinone (MNXM148652) + AMP (MNXM728294) + Acceptor (MNXM8975) + H2O (WATER)
Not balanced or not checked.
Compounds:
- 2-amino-6-hydroxy-[1,4]-benzoquinone (MNXM1394485; chebi:212693), C6H5NO3, charge 0, SMILES NC1=CC(=O)C=C(O)C1=O
- 3-hydroxyanthranilate adenylate (MNXM1559846; metacycM:CPD-25899), C17H18N6O9P, charge -1, SMILES NC1=C2N=CN([C@@H]3O[C@H](COP(=O)([O-])OC(=O)C4=CC=CC(O)=C4N)[C@@H](O)[C@H]3O)C2=NC=N1
- a reduced two electron carrier (MNXM36; metacycM:Donor-H2), H4*, charge 0, SMILES [H][*]([H])([H])[H]
- 4,6,8-trihydroxydibenzodiazepinone (MNXM148652; metacycM:CPD-16633), C13H10N2O4, charge 0, SMILES O=C1NC2=CC(O)=CC(O)=C2NC2=C1C=CC=C2O
- AMP (MNXM728294; chebi:456215), C10H12N5O7P, charge -2, SMILES NC1=NC=NC2=C1N=CN2[C@@H]1O[C@H](COP(=O)([O-])[O-])[C@@H](O)[C@H]1O
- Acceptor (MNXM8975; keggC:C00028)
- H2O (WATER; mnx:WATER), H2O, charge 0, SMILES [H]O[H]

The same reaction in each source database:
- MetaCyc RXN-23295: 2-amino-6-hydroxy-1,4-benzoquinone + 3-hydroxyanthranilate adenylate + a reduced two electron carrier => 4,6,8-trihydroxydibenzodiazepinone + AMP + H2O + an oxidized electron carrier
